MNXR121262: reaction in the MetaNetX namespace

Reaction: a 5'-phospho-[DNA] + a [DNA ligase]-N6-(5'-adenylyl)-L-lysine + 2 H(+) = a [DNA ligase]-L-lysine + an adenosine-5'-diphospho-5'-[DNA]
Mass and charge balanced.
Compounds:
- a 5'-phospho-[DNA] (MNXM14929; metacycM:5-Phospho-DNA), C5H7O9P2*2, charge -3, SMILES [*]OP(=O)([O-])O[C@H]1C[C@H]([*])O[C@@H]1COP(=O)([O-])[O-]
- a [DNA ligase]-N6-(5'-adenylyl)-L-lysine (MNXM162645; metacycM:DNA-Ligase-L-lysine-adenylate), C16H23N7O7P*2, charge -1, SMILES [*]N[C@@H](CCCCNP(=O)([O-])OC[C@H]1O[C@@H](N2C=NC3=C(N)N=CN=C32)[C@H](O)[C@@H]1O)C([*])=O
- H(+) (MNXM1; mnx:PROTON), H, charge 1, SMILES [H+]
- a [DNA ligase]-L-lysine (MNXM162742; metacycM:DNA-Ligase-L-lysine), C6H13N2O*2, charge 1, SMILES [*]N[C@@H](CCCC[NH3+])C([*])=O
- an adenosine-5'-diphospho-5'-[DNA] (MNXM163254; metacycM:A-5-prime-PP-5-prime-DNA), C15H19N5O15P3*2, charge -3, SMILES [*]OP(=O)([O-])O[C@H]1C[C@H]([*])O[C@@H]1COP(=O)([O-])OP(=O)([O-])OC[C@H]1O[C@@H](N2C=NC3=C(N)N=CN=C32)[C@H](O)[C@@H]1O

The same reaction in each source database:
- MetaCyc RXN-17918: a [DNA ligase]-N6-(5'-adenylyl)-L-lysine + a 5'-phospho-[DNA] + 2 H+ => an adenosine-5'-diphospho-5'-[DNA] + a [DNA ligase]-L-lysine
